vacuolar protein sorting-associated protein 18
KEGG ortholog K20181
Symbol: VPS18, PEP3

## Pathways
- Autophagy - yeast (map04138)
- Autophagy - animal (map04140)
- Lysosome (map04142)
- Phagosome (map04145)
- Efferocytosis (map04148)
- Salmonella infection (map05132)

## Functional classification
- KEGG Orthology (KO) > Brite Hierarchies > Protein families: genetic information processing > Membrane trafficking
- Membrane trafficking > Endosome - Lysosome transport > Tethering complex > CORVET complex
- Membrane trafficking > Endosome - Lysosome transport > Tethering complex > Hops complex

## Genes in model organisms
- Homo sapiens (human): VPS18
- Mus musculus (house mouse): Vps18
- Drosophila melanogaster (fruit fly): dor
- Caenorhabditis elegans (nematode): vps-18
- Saccharomyces cerevisiae (budding yeast): PEP3
- Arabidopsis thaliana (thale cress): AT1G12470
- Rattus norvegicus (rat): Vps18
- Danio rerio (zebrafish): vps18
- Schizosaccharomyces pombe (fission yeast): pep3
- Oryza sativa japonica (Japanese rice): 4344807

## Cross-references
- GO: 0030897 0033263

## References
- Kim BY et al. Molecular characterization of mammalian homologues of class C Vps proteins that interact with syntaxin-7. J Biol Chem 276:29393-402 (2001) doi:10.1074/jbc.M101778200
- Stroupe C et al. Purification of active HOPS complex reveals its affinities for phosphoinositides and the SNARE Vam7p. EMBO J 25:1579-89 (2006) doi:10.1038/sj.emboj.7601051
